PAX9: pathway-derived functional interactions
Reactome functional interaction network. Organism: Homo sapiens.

PAX9 is acted on by [expression control] CTBP2, TCF12.